A drug

[Properties]
- Formula: C27H52O4
- Exact mass: 440.3866
- Mol weight: 440.70

[Efficacy]
- Pharmaceutic aid (vehicle, oleaginous)

The drug described above: Propylene glycol dilaurate (NF)
KEGG drug D08979

[Cross-references]
- CAS: 22788-19-8
- PubChem: 96025662
- LigandBox: D08979
- NIKKAJI: J45.504K
